Methionine biosynthesis II

Organism: Oryza sativa
Source: Plant Reactome R-OSA-1119400; GO: L-methionine biosynthetic process (GO:0071265)

methionine biosynthesis II
Developed by Gramene.org

Parent pathway: Amino acid biosynthesis

Steps in order:

Step 1: homoserine kinase
Reaction: homoserine + ATP -> O-phospho-L-homoserine + ADP
Location: plastid stroma
Catalysed by: homoserine kinase (LOC_OS02G58510.1) [cytosol], homoserine kinase activity (EC 2.7.1.39)
Homoserine is converted to O-phospho-L-homoserine by enzymatic activity of homoserine kinase.
Where:
  homoserine = L-homoserine
  homoserine kinase (LOC_OS02G58510.1) = any of GHMP kinases ATP-binding protein (LOC_OS02G58510.1) (Os02g0831800)
Follows, from another pathway: homoserine dehydrogenase (in Homoserine biosynthesis)
Next: step 2
Leads on, in another pathway, to: threonine synthase (in Threonine biosynthesis from homoserine)

Step 2: cystathionine gamma-synthase
Reaction: L-Cys + O-phospho-L-homoserine -> Pi + CYSTA
Location: plastid stroma
Catalysed by: cystathionine gamma-synthase (LOC_OS10G25950.1)
O-phospho-L-homoserine is converted to cystathionine by enzymatic activity of cystathionine gamma-synthase.
Where:
  L-Cys = L-cysteine zwitterion
  CYSTA = cystathionine
Next: step 3

Step 3: cystathionine beta-lyase
Reaction: H2O + CYSTA -> L-homocysteine + NH3 + PYR
Location: plastid stroma
Catalysed by: aminotransferase (LOC_OS11G35040.1) [cytosol]
Cystathionine is converted to L-homocysteine by enzymatic activity of cystathionine beta-lyase.
Where:
  PYR = pyruvate
  aminotransferase (LOC_OS11G35040.1) = any of aminotransferase / tyrosine transaminase (OsNAAT4), aminotransferase / tyrosine transaminase (Os11g0552000), aminotransferase / tyrosine transaminase (Os02g0302700), cystathionine gamma-synthase (LOC_OS06G07960.1), cystathionine gamma-synthase (LOC_OS10G37340.1), aminotransferase / tyrosine transaminase (LOC4329098), cystathionine gamma-synthase (LOC_OS06G07860.1)
Next: step 4, step 5, step 7

Step 4: plastid to cytosol transport
Reaction: L-homocysteine [plastid stroma] -> LHCYS [cytosol]
Plastid to cytosol transport of L-homocysteine.
Where:
  LHCYS = L-homocysteine
Next: step 5, step 7, step 6

Step 5: 5-methyltetrahydropteroyltriglutamate--homocysteine S-methyltransferase
Reaction: LHCYS + 5-methyltetrahydropteroyltri-L-glutamate -> L-Met + tetrahydropteroyltri-L-glutamate
Location: cytosol
Catalysed by: 5-methyltetrahydropteroyltriglutamate--homocysteine S-methyltransferase, 5-methyltetrahydropteroyltriglutamate-homocysteine S-methyltransferase activity (EC 2.1.1.14)
L-homocysteine is converted to L-methionine by enzymatic activity of 5-methyltetrahydropteroyltriglutamate--homocysteine S-methyltransferase.
Where:
  5-methyltetrahydropteroyltri-L-glutamate = 5-methyltetrahydropteroyltri-L-glutamic acid
  L-Met = L-methionine zwitterion
  tetrahydropteroyltri-L-glutamate = tetrahydropteroyltri-L-glutamic acid
  5-methyltetrahydropteroyltriglutamate--homocysteine S-methyltransferase = any of 5-methyltetrahydropteroyltriglutamate--homocysteine methyltransferase (LOC_OS12G42876.1) (Os12g0623900), 5-methyltetrahydropteroyltriglutamate--homocysteine methyltransferase (LOC_OS12G42884.1) (Os12g0623900)
Follows, from another pathway: Adenosylhomocysteinase (in S-adenosyl-L-methionine cycle)
Leads on, in another pathway, to: Methionine adenosyltransferase (in Ethylene biosynthesis from methionine)

Step 6: homocysteine S-methyltransferase
Reaction: LHCYS + AdoMet -> AdoHcy + L-Met
Location: cytosol
Catalysed by: homocysteine S-methyltransferase
L-homocysteine is converted to L-methionine by enzymatic activity of homocysteine S-methyltransferase.
Where:
  AdoMet = S-adenosyl-L-methionine zwitterion
  AdoHcy = S-adenosyl-L-homocysteine zwitterion
  homocysteine S-methyltransferase = any of homocysteine S-methyltransferase protein (LOC_OS03G12110.1), homocysteine S-methyltransferase protein (LOC_OS12G41390.1) (Os12g0607000), homocysteine S-methyltransferase protein (LOC_OS10G28630.1) (Os10g0422200)

Step 7: S-methyl-L-methionine+L-homocysteine->L-methionine
Reaction: LHCYS + SMM -> L-Met
Location: cytosol
Catalysed by: homocysteine S-methyltransferase, S-adenosylmethionine-homocysteine S-methyltransferase activity (EC 2.1.1.10)
L-homocysteine is converted to L-methionine by enzymatic activity of homocysteine S-methyltransferase.
Where:
  SMM = S-methyl-L-methionine zwitterion
Follows, from another pathway: Methionine S-methyltransferase (in S-methylmethionine cycle)
Leads on, in another pathway, to: Methionine S-methyltransferase (in S-methylmethionine cycle)

Genes (13): LOC4329098, LOC_OS10G25950.1, LOC_OS10G37340.1, LOC_Os03g12110, LOC_Os06g07860, LOC_Os06g07960, Os02g0302700, Os02g0831800, Os10g0422200, Os11g0552000, Os12g0607000, Os12g0623900, OsNAAT4